decamethrin
Danio rerio, Comparative Toxicogenomics Database, MeSH C017180

Decamethrin results in increased expression of mRNA:
- ar, cyp19a1b, dr1, esr1, esr2b, fshr, gnrhr3, slc6a3, vtg3 (PMID 34525687)
- bdnf, fosab (PMID 29626809)
- th (PMID 25912032)

Decamethrin results in decreased expression of mRNA:
- aanat2, gata4, hcrt, hcrtr2, kdr, myl7, nkx2-5, shha (PMID 31765895)
- DRD1, DRD2 (PMID 25912032)
- gnrh2 (PMID 34525687)

Decamethrin results in increased expression of protein:
- bdnf (PMID 29626809)

Interactions in context:
- [Melatonin co-treated with tanshinone II A sodium sulfonate] inhibits the reaction [decamethrin results in decreased expression of AANAT2 mRNA] (PMID 31765895)
- Melatonin inhibits the reaction [decamethrin results in decreased expression of AANAT2 mRNA] (PMID 31765895)
- tanshinone II A sodium sulfonate inhibits the reaction [decamethrin results in decreased expression of AANAT2 mRNA] (PMID 31765895)
- ESR1 protein affects the reaction [decamethrin results in increased expression of GNRHR3 mRNA] (PMID 34525687)
- ESR1 protein affects the reaction [decamethrin results in increased expression of VTG3 mRNA] (PMID 34525687)
- [Melatonin co-treated with tanshinone II A sodium sulfonate] inhibits the reaction [decamethrin results in decreased expression of GATA4 mRNA] (PMID 31765895)
- Melatonin inhibits the reaction [decamethrin results in decreased expression of GATA4 mRNA] (PMID 31765895)
- tanshinone II A sodium sulfonate inhibits the reaction [decamethrin results in decreased expression of GATA4 mRNA] (PMID 31765895)
- [Melatonin co-treated with tanshinone II A sodium sulfonate] inhibits the reaction [decamethrin results in decreased expression of HCRT mRNA] (PMID 31765895)
- Melatonin inhibits the reaction [decamethrin results in decreased expression of HCRT mRNA] (PMID 31765895)
- tanshinone II A sodium sulfonate inhibits the reaction [decamethrin results in decreased expression of HCRT mRNA] (PMID 31765895)
- [Melatonin co-treated with tanshinone II A sodium sulfonate] inhibits the reaction [decamethrin results in decreased expression of HCRTR2 mRNA] (PMID 31765895)
- Melatonin inhibits the reaction [decamethrin results in decreased expression of HCRTR2 mRNA] (PMID 31765895)
- tanshinone II A sodium sulfonate inhibits the reaction [decamethrin results in decreased expression of HCRTR2 mRNA] (PMID 31765895)
- [Melatonin co-treated with tanshinone II A sodium sulfonate] inhibits the reaction [decamethrin results in decreased expression of KDR mRNA] (PMID 31765895)
- Melatonin inhibits the reaction [decamethrin results in decreased expression of KDR mRNA] (PMID 31765895)
- tanshinone II A sodium sulfonate inhibits the reaction [decamethrin results in decreased expression of KDR mRNA] (PMID 31765895)
- [Melatonin co-treated with tanshinone II A sodium sulfonate] inhibits the reaction [decamethrin results in decreased expression of MYL7 mRNA] (PMID 31765895)
- Melatonin inhibits the reaction [decamethrin results in decreased expression of MYL7 mRNA] (PMID 31765895)
- tanshinone II A sodium sulfonate inhibits the reaction [decamethrin results in decreased expression of MYL7 mRNA] (PMID 31765895)
- [Melatonin co-treated with tanshinone II A sodium sulfonate] inhibits the reaction [decamethrin results in decreased expression of NKX2.5 mRNA] (PMID 31765895)
- Melatonin inhibits the reaction [decamethrin results in decreased expression of NKX2.5 mRNA] (PMID 31765895)
- tanshinone II A sodium sulfonate inhibits the reaction [decamethrin results in decreased expression of NKX2.5 mRNA] (PMID 31765895)
- [Melatonin co-treated with tanshinone II A sodium sulfonate] inhibits the reaction [decamethrin results in decreased expression of SHHA mRNA] (PMID 31765895)
- Melatonin inhibits the reaction [decamethrin results in decreased expression of SHHA mRNA] (PMID 31765895)
- tanshinone II A sodium sulfonate inhibits the reaction [decamethrin results in decreased expression of SHHA mRNA] (PMID 31765895)

Effects on cell and tissue processes:
- decamethrin results in increased carboxylic ester hydrolase activity, in Embryo, Nonmammalian (PMID 30553213)
- decamethrin affects circadian sleep/wake cycle, wakefulness, in Embryo, Nonmammalian (PMID 31765895)
- Melatonin inhibits the reaction [decamethrin affects circadian sleep/wake cycle, wakefulness], in Embryo, Nonmammalian (PMID 31765895)
- decamethrin affects circulatory system development, in Embryo, Nonmammalian, Cardiovascular System (PMID 31765895)
- [Melatonin co-treated with tanshinone II A sodium sulfonate] inhibits the reaction [decamethrin affects circulatory system development], in Embryo, Nonmammalian, Cardiovascular System (PMID 31765895)
- Melatonin inhibits the reaction [decamethrin affects circulatory system development], in Embryo, Nonmammalian, Cardiovascular System (PMID 31765895)
- tanshinone II A sodium sulfonate inhibits the reaction [decamethrin affects circulatory system development], in Embryo, Nonmammalian, Cardiovascular System (PMID 31765895)
- decamethrin affects embryo development, in Embryo, Nonmammalian, Cardiovascular System (PMID 31765895)
- decamethrin affects embryo development, in Embryo, Nonmammalian (PMID 30553213)
- decamethrin affects embryo development, in Embryo, Nonmammalian, Pericardium (PMID 30553213)
- decamethrin affects heart development, in Embryo, Nonmammalian, Heart (PMID 31765895)
- [Melatonin co-treated with tanshinone II A sodium sulfonate] inhibits the reaction [decamethrin affects heart development], in Embryo, Nonmammalian, Heart (PMID 31765895)
- decamethrin affects reactive oxygen species metabolic process, in Embryo, Nonmammalian (PMID 30553213)
- [decamethrin affects reactive oxygen species metabolic process] which results in increased abundance of Reactive Oxygen Species, in Embryo, Nonmammalian (PMID 30553213)
- decamethrin affects swimming behavior (PMID 34525687)
- decamethrin results in increased swimming behavior, in Embryo, Nonmammalian (PMID 25912032)
- ESR1 protein affects the reaction [decamethrin affects swimming behavior] (PMID 34525687)
- Methylphenidate inhibits the reaction [decamethrin results in increased swimming behavior], in Embryo, Nonmammalian (PMID 25912032)
- SLC6A3 gene mutant form inhibits the reaction [decamethrin results in increased swimming behavior], in Embryo, Nonmammalian (PMID 25912032)
